Reaction: 3-Chloro 2-phospholactate <-> Phosphoenolpyruvate + HCl (SABIO-RK)

Oryctolagus cuniculus: phosphopyruvate hydratase (EC 4.2.1.11), ENO3 (P25704). Source: Mechanism of action of enolase: effect of the beta-hydroxy group on the rate of dissociation of the alpha-carbon-hydrogen bond (PMID 7006686).
  3-Chloro 2-phospholactate => HCl + Phosphoenolpyruvate; tissue muscle; rate law Michaelis-Menten; pH 7.8, 25 °C; Km(3-Chloro 2-phospholactate) 0.002 M, Vmax 0.03333 s^-1, concentration(3-Chloro 2-phospholactate) 0.0001 to 0.04 M
  3-Chloro 2-phospholactate => Phosphoenolpyruvate + HCl; tissue muscle; rate law Michaelis-Menten; pH 7.8, 25 °C; Km(3-Chloro 2-phospholactate) 0.002 M, Vmax 0.003917 s^-1, concentration(3-Chloro 2-phospholactate) 0.0001 to 0.04 M
Saccharomyces cerevisiae: phosphopyruvate hydratase (EC 4.2.1.11), ENO2 (P00925), ENO1 (P00924). Source: Mechanism of action of enolase: effect of the beta-hydroxy group on the rate of dissociation of the alpha-carbon-hydrogen bond (PMID 7006686).
  3-Chloro 2-phospholactate => Phosphoenolpyruvate + HCl; rate law Michaelis-Menten; pH 7.8, 25 °C; Km(3-Chloro 2-phospholactate) 0.0062 M, Vmax 0.095 s^-1, concentration(3-Chloro 2-phospholactate) 0.0001 to 0.04 M
  3-Chloro 2-phospholactate => Phosphoenolpyruvate + HCl; rate law Michaelis-Menten; pH 7.8, 25 °C; Km(3-Chloro 2-phospholactate) 0.0062 M, Vmax 0.01333 s^-1, concentration(3-Chloro 2-phospholactate) 0.0001 to 0.04 M